Rifampin Drug Metabolism Pathway (SMP0145345, PW147013)

Organism: Homo sapiens
Category: Metabolite Pathway / Metabolic

Compounds and other labels in the diagram
Rifampin